# References for The Putative Bacterial Archaeal Holin (BAH) Family (TC 9.B.185)

Anderson, L.N., P.K. Koech, A.E. Plymale, E.V. Landorf, A. Konopka, F.R. Collart, M.S. Lipton, M.F. Romine, and A.T. Wright. (2015). Live Cell Discovery of Microbial Vitamin Transport and Enzyme-Cofactor Interactions. ACS Chem Biol. [Epub: Ahead of Print]